MNXR131134: protein-S-isoprenylcysteine O-methyltransferase

Reaction: S-adenosyl-L-homocysteine (MNXM1102167) + S-Octyl-Leu-Ala-Arg-Tyr-Lys-Cys methyl ester (MNXM169076) = (S)-S-adenosyl-L-methionine (MNXM1363766) + S-Octyl-Leu-Ala-Arg-Tyr-Lys-Cys (MNXM169075)
Not balanced or not checked.
Compounds:
- S-adenosyl-L-homocysteine (MNXM1102167; chebi:57856), C14H20N6O5S, charge 0, SMILES NC1=NC=NC2=C1N=CN2[C@@H]1O[C@H](CSCC[C@H]([NH3+])C(=O)[O-])[C@@H](O)[C@H]1O
- S-Octyl-Leu-Ala-Arg-Tyr-Lys-Cys methyl ester (MNXM169076; sabiorkM:27444)
- (S)-S-adenosyl-L-methionine (MNXM1363766; chebi:142094), C15H23N6O5S, charge 1, SMILES C[S@@+](CC[C@H]([NH3+])C(=O)[O-])C[C@H]1O[C@@H](N2C=NC3=C2N=CN=C3N)[C@H](O)[C@@H]1O
- S-Octyl-Leu-Ala-Arg-Tyr-Lys-Cys (MNXM169075; sabiorkM:27445)
EC numbers: 2.1.1.100 (protein-S-isoprenylcysteine O-methyltransferase)

The same reaction in each source database:
- SABIO-RK 12178: S-Adenosyl-L-methionine + S-Octyl-Leu-Ala-Arg-Tyr-Lys-Cys = S-Adenosyl-L-homocysteine + S-Octyl-Leu-Ala-Arg-Tyr-Lys-Cys methyl ester
